# 3-hydroxy-4-methylanthranilyl-[aryl-carrier protein],NADH:oxygen oxidoreductase (5-hydroxylating)
KEGG reaction R11424

Equation:
3-Hydroxy-4-methylanthranilyl-[aryl-carrier protein] + NADH + H+ + Oxygen <=> 3,5-Dihydroxy-4-methylanthranilyl-[aryl-carrier protein] + NAD+ + H2O

Compounds:
  H2O (C00001, H2O)
  NAD+ (C00003, C21H28N7O14P2)
  NADH (C00004, C21H29N7O14P2)
  Oxygen (C00007, O2)
  H+ (C00080, H)
  3-Hydroxy-4-methylanthranilyl-[aryl-carrier protein] (C21375, C8H8NO2SR)
  3,5-Dihydroxy-4-methylanthranilyl-[aryl-carrier protein] (C21376, C8H8NO3SR)

Substrate-product pairs:
  3-Hydroxy-4-methylanthranilyl-[aryl-carrier protein] / 3,5-Dihydroxy-4-methylanthranilyl-[aryl-carrier protein] (RC00046)

Enzymes:
  3-hydroxy-4-methylanthranilyl-[aryl-carrier protein] 5-monooxygenase (EC 1.14.13.223)

Cross-references:
  RHEA: 49719
